Organism: Homo sapiens

Regulation collected from pathway and interaction resources:
- RBPJ (Recombining binding protein suppressor of hairless) induces transcription of [this gene product] [ExTRI, NTNU.Curated; PMID 7957063, 9442401]

Intercellular roles and location: intracellular

Target: TNP1
Identifier: P09430
Protein name: Spermatid nuclear transition protein 1